Pathway figure: Canine Somatic Mutations from Whole-Exome Sequencing of B-Cell Lymphomas in Six Canine Breeds—A Preliminary Study
Paper: Canine Somatic Mutations from Whole-Exome Sequencing of B-Cell Lymphomas in Six Canine Breeds—A Preliminary Study. Sungryong Kim, et al. Animals (Basel). 2023 Sep;13(18):2846. PMC10525272, F5
Text mining of the figure suggests these Homo sapiens genes: CAV2, CAV3, BCR, PI3, HRC, PLN, TRDN, MCU

Caption: Calcium signaling pathway confirmed in the KEGG pathway analysis. The asterisk (*) indicates the genes associated with this pathway.
